Regulon: LexA regulon
Organism: Streptomyces griseus subsp. griseus NBRC 13350
Source: RegPrecise 3
Regulator type: Transcription factor
Regulation mode: repressor
Size: 6 genes in 5 operons
Method: comparative genomics reconstruction; positions are relative to the first gene's start codon
Biological process: SOS response
Effector: DNA damage
Regulator family: LexA
Regulator locus tag: SGR_1717
Regulog: LexA - Streptomycetaceae

Regulated operons:
Operon uvrA
  Site: TCGAATGTGCGTGCTA at -117 (score 4.8)
  uvrA (SGR_5564): Excinuclease ABC, subunit A
Operon alkB
  Site: TCGCACACATGCTCGA at -35 (score 4.7)
  alkB (SGR_1536): DNA repair system specific for alkylated DNA
Operon recA-recX
  Site: TCGAACATCCATTCTG at -154 (score 4.3)
  recA (SGR_1745): Recombinase A
  recX (SGR_1744): Regulatory protein RecX
Operon gyrB
  Site: TCGAACATCCATGCGA at -163 (score 4.8)
  gyrB (SGR_1698): Topoisomerase IV, subunit B (EC 5.99.1.-)
Operon lexA
  Site: TCGAACGTGTGTTTGG at -77 (score 4.8)
  lexA (SGR_1717): SOS-response repressor and protease LexA (EC 3.4.21.88)
